Organism: Arabidopsis thaliana
Source: PlantGSEA

Genes (19):
AT1G61890, AT1G76640, AT3G50280, AT5G05600, AT5G14700, AT5G56980, AT5G67150, CLH1, JAZ1, JAZ10, JAZ5, JAZ6, JAZ7, MYB95, NUDT8, OPCL1, PGIP2, TIFY10B, TIFY7

Jasmonate-esponsive genes (0.5hr)in stamens of Arabaidopsis thaliana (Table S1 PubmedID:16805732)

Gene set: MANDAOKAR_JASMONATE_0.5H_STAMEN_DIFF
In Arabidopsis, jasmonate is required for stamen and pollen maturation. Mutants deficient in jasmonate synthesis, such as opr3, are male-sterile but become fertile when jasmonate is applied to developing flower buds. We have used atH1 oligonucleotide arrays to follow gene expression in opr3 stamens for 22 h following jasmonate treatment. In these experiments, a total of 821 genes were specifically induced by jasmonate and 480 genes were repressed. Comparisons with Data from previous studies indicate that these genes constitute a stamen-specific jasmonate transcriptome, with a large proportion (70%) of the genes expressed in the sporophytic tissue but not in the pollen. Bioinformatics tools allowed us to associate many of the induced genes with metabolic pathways that are probably upregulated during jasmonate-induced maturation. Our pathway analysis led to the identification of specific genes within larger families of homologues that apparently encode stamen-specific isozymes. Extensive additional analysis of our Dataset identified 13 transcription factors that may be key regulators of the stamen maturation processes triggered by jasmonate. Two of these transcription factors, MYB21 and MYB24, are the only members of subgroup 19 of the R2R3 family of MYB proteins. A myb21 mutant obtained by reverse genetics exhibited shorter anther filaments, delayed anther dehiscence and greatly reduced male fertility. A myb24 mutant was phenotypically wild-type, but production of a myb21 myb24 double mutant indicated that introduction of the myb24 mutation exacerbated all three aspects of the myb21 phenotype. Exogenous jasmonate could not restore fertility to myb21 or myb21 myb24 mutant plants. Together with the Data from transcriptional profiling, these results indicate that MYB21 and MYB24 are induced by jasmonate and mediate important aspects of the jasmonate response during stamen development.
Authors: Liming Lai and Xijin Ge
Collection: Literature
